SynGO synapse annotation of Gria2
GO-CAM causal activity model. Organism: Mus musculus.
Rationale: There is a ton of experimental evidence for Gria2; GluR2 as a LGIC that is located at the PSD of glutamatergic synapses and is involved in membrane potential regulation. This paper is a recent example of this notion. Background: hippocampal LTP is effectuated by a an increase in the number of AMPARs in the PSD membrane that effectuate an enhanced postsynaptic response to presynaptic NT release. In this paper the authors show that localization of more AMPARs during LTP is dependent on the cytoplasmic tail of the Gria2; GluR2. Basal properties of synaptic transmission is unaffected in the Gria2; GluR2 mutant mice. Fig.2: "Absence of NMDAR-LTP, but intact NMDAR-LTD, in GluA1C2KI mice." Fig.3: "Absence of NMDAR-LTD, but intact mGluR-LTD, in GluA2C1KI mice." Fig.4: "Restoration of both LTP and LTD in GluA1C2KI;GluA2C1KI double CTD replacement mice." [Fig.5: "Impaired glycine- and NMDA-induced AMPAR surface delivery and removal in GluA1C2KI and GluA2C1KI cultured neurons, respectively."] [Fig.6: "Impaired glycine- and NMDA-induced AMPAR surface delivery and removal in GluA1C2KI and GluA2C1KI hippocampal slices, respectively."]. Experimental description: "The GluA1C2KI mouse model, ..."

Annotated activities:
1. transmitter-gated monoatomic ion channel activity involved in regulation of postsynaptic membrane potential, enabled by Gria2 [cell-based assay, field potential recording, knockout: PMID 29230056]
   occurs in: Schaffer collateral - CA1 synapse [PMID 29230056]

Gene products: Gria2